Amino acid metabolism: Proline and Arginine metabolism in Phaeodactylum tricornutum CCAP 1055/1
Subsystem of iLB1027_lipid, a genome-scale metabolic model of Phaeodactylum tricornutum CCAP 1055/1. It holds 26 reactions and 28 genes.

reaction | equation | compartment | EC | gene rule | PMID
Agmatinase (m) | Agmatine + H2O => Putrescine + Urea | mitochondria | 3.5.3.11 | PHATRDRAFT_40880 | -
L-Ornithine:2-oxo-acid aminotransferase | 2-Oxoglutarate + Ornithine <=> L-Glutamate 5-semialdehyde + L-Glutamate | mitochondria | 2.6.1.13 | OAT [PHATRDRAFT_27726] | -
L glutamate 5 semialdehyde dehydratase  reversible  mitochondrial | L-Glutamate 5-semialdehyde <=> 1-Pyrroline-5-carboxylate + H2O + H+ | mitochondria | - | - | -
Pyrroline-5-carboxylate reductase, mitochondria | 1-Pyrroline-5-carboxylate + 2 H+ + Nicotinamide adenine dinucleotide phosphate - reduced => Nicotinamide adenine dinucleotide phosphate + L-Proline | mitochondria | 1.5.1.2 | PHATRDRAFT_16375 | -
Proline dehydrogenase (m) | Flavin adenine dinucleotide oxidized + L-Proline => 1-Pyrroline-5-carboxylate + Flavin adenine dinucleotide reduced + H+ | mitochondria | 1.5.-.-, 1.5.99.8 | PHATRDRAFT_13232 or PHATRDRAFT_1155 | -
N acteylglutamate synthase  mitochondrial | Acetyl-CoA + L-Glutamate => N-Acetyl-L-glutamate + Coenzyme A + H+ | mitochondria | 2.3.1.1 | PHATRDRAFT_10902 | -
Ornithine cyclodeaminase | Ornithine <=> Ammonium + L-Proline | cytosol | 4.3.1.12 | PHATRDRAFT_35643 | -
Prolyl 4-hydroxylase | 2-Oxoglutarate + O2 + L-Proline <=> Trans 4 Hydroxy L proline + CO2 + Succinate | cytosol | 1.14.11.2 | PHATRDRAFT_10655 or PHATRDRAFT_38694 or PHATRDRAFT_13557 | -
Glutamate 5-kinase | ATP + L-Glutamate => ADP + L-Glutamate 5-phosphate | cytosol | 2.7.2.11 | PHATRDRAFT_18027 or P5CS [PHATRDRAFT_55086] | -
Glutamate-5-semialdehyde dehydrogenase | L-Glutamate 5-phosphate + H+ + Nicotinamide adenine dinucleotide phosphate - reduced => L-Glutamate 5-semialdehyde + Nicotinamide adenine dinucleotide phosphate + Phosphate | cytosol | 1.2.1.41 | P5CS [PHATRDRAFT_55086] | -
L-glutamate 5-semialdehyde dehydratase (spontaneous) | L-Glutamate 5-semialdehyde <=> 1-Pyrroline-5-carboxylate + H2O + H+ | cytosol | - | - | -
Pyrroline-5-carboxylate reductase | 1-Pyrroline-5-carboxylate + 2 H+ + Nicotinamide adenine dinucleotide phosphate - reduced => Nicotinamide adenine dinucleotide phosphate + L-Proline | cytosol | 1.5.1.2 | PHATRDRAFT_25379 | -
Adenosylmethionine decarboxylase | S-Adenosyl-L-methionine + H+ => S-Adenosylmethioninamine + CO2 | cytosol | 4.1.1.50 | PHATRDRAFT_3362 | -
Spermidine synthase | S-Adenosylmethioninamine + Putrescine => 5-Methylthioadenosine + H+ + Spermidine | cytosol | 2.5.1.16 | PHATRDRAFT_13386 or PHATRDRAFT_55177 | -
Spermine synthase | S-Adenosylmethioninamine + Spermidine => 5-Methylthioadenosine + H+ + Spermine | cytosol | 2.5.1.22, 2.5.1.16 | PHATRDRAFT_55177 or PHATRDRAFT_13386 | -
Spermine oxidase | H2O + O2 + Spermine => Beta-Aminopropion aldehyde + Hydrogen peroxide + Spermidine | cytosol | - | PHATRDRAFT_44106 or PHATRDRAFT_51708 | -
Spermidine: oxygen oxidoreductase | H2O + O2 + Spermidine => Beta-Aminopropion aldehyde + Hydrogen peroxide + Putrescine | cytosol | - | PHATRDRAFT_44106 or PHATRDRAFT_51708 | -
Ornithine Decarboxylase | H+ + Ornithine => CO2 + Putrescine | cytosol | 4.1.1.17 | PHATRDRAFT_2834 or PHATRDRAFT_draft1024 | -
Arginine decarboxylase | L-Arginine + H+ => Agmatine + CO2 | cytosol | 4.1.1.19 | ODC2 [PHATRDRAFT_12642] | -
Agmatine deiminase | Agmatine + H2O => N-Carbamoylputrescine + Ammonium | cytosol | - | PHATRDRAFT_36398 | -
N-carbamoylputrescine amidase | N-Carbamoylputrescine + 2 H2O + H+ => Bicarbonate + Ammonium + Putrescine | cytosol | - | PHATRDRAFT_38930 | -
Glutamate N-acetyltransferase | N-Acetyl-L-glutamate + Ornithine <=> N2-Acetyl-L-ornithine + L-Glutamate | chloroplast | - | PHATRDRAFT_12762 | -
Acetylornithine transaminase | N2-Acetyl-L-ornithine + 2-Oxoglutarate <=> N-Acetyl-L-glutamate 5-semialdehyde + L-Glutamate | chloroplast | - | PHATRDRAFT_50577 | -
Acetylglutamic synthetase | Acetyl-CoA + L-Glutamate => N-Acetyl-L-glutamate + Coenzyme A + H+ | chloroplast | - | PHATRDRAFT_44492 | -
Acetylglutamate kinase | N-Acetyl-L-glutamate + ATP => N-Acetyl-L-glutamyl 5-phosphate + ADP | chloroplast | - | PHATRDRAFT_3969 | -
N-acetyl-gamma-glutamyl-phosphate reductase | N-Acetyl-L-glutamyl 5-phosphate + H+ + Nicotinamide adenine dinucleotide phosphate - reduced => N-Acetyl-L-glutamate 5-semialdehyde + Nicotinamide adenine dinucleotide phosphate + Phosphate | chloroplast | 1.2.1.38 | PHATRDRAFT_36913 | -